ARHGDIB: innate immunity interactions
Curated in InnateDB. Organism: Homo sapiens.

Complex of 3 interactors (physical association). anti tag coimmunoprecipitation, epithelial cell, embryonic kidney cell line, PMID 22423967